Reaction: 2 L-Glutamate + NADP+ <-> H+ + L-Glutamine + NADPH + 2-Oxoglutarate (SABIO-RK)

Bacillus subtilis: glutamate synthase (NADPH) (EC 1.4.1.13).
  NADPH + L-Glutamine + H+ + 2-Oxoglutarate => L-Glutamate + NADP+; rate law Michaelis-Menten; pH 7.8, 30 °C; Km(2-Oxoglutarate) 1.3e-05 M, concentration(2-Oxoglutarate) 5e-06 to 4e-05 M, concentration(L-Glutamine) 0.002 M
  H+ + L-Glutamine + NADPH + 2-Oxoglutarate => L-Glutamate + NADP+; rate law Noncompetitive product inhibition; pH 7.8, 30 °C; Ki(NADP+) 0.000205 M, concentration(NADPH) 0.0001 M, concentration(L-Glutamine) 0.005 M, Ki(NADP+) 0.000243 M
  H+ + 2-Oxoglutarate + NADPH + L-Glutamine => NADP+ + L-Glutamate; rate law Noncompetitive inhibition; pH 7.8, 30 °C; Ki(NAD+) 0.00667 M, concentration(NADPH) 0.0001 M, Ki(NAD+) 0.0137 M, concentration(L-Glutamine) 0.005 M
  NADPH + H+ + L-Glutamine + 2-Oxoglutarate => NADP+ + L-Glutamate; rate law Noncompetitive product inhibition; pH 7.8, 30 °C; concentration(L-Glutamine) 0.005 M, concentration(NADPH) 0.0001 M, Ki(L-Glutamate) 0.0867 M, Ki(L-Glutamate) 0.12 M
Bacillus subtilis: glutamate synthase (NADPH) (EC 1.4.1.13), gltA (P39812), gltB (O34399), gltA (P39812). Source: Glutamate synthase from Bacillus subtilis PCI 219 (PMID 3011766).
  NADPH + H+ + 2-Oxoglutarate + L-Glutamine => L-Glutamate + NADP+; rate law Michaelis-Menten; pH 7.8, 30 °C; concentration(NADPH) 5e-06 to 2e-05 M, Km(NADPH) 6e-06 M, concentration(2-Oxoglutarate) 5e-06 to 1.67e-05 M, concentration(L-Glutamine) 0.002 M
  2-Oxoglutarate + L-Glutamine + H+ + NADPH => NADP+ + L-Glutamate; rate law Michaelis-Menten; pH 7.8, 30 °C; concentration(NADPH) 5e-06 to 2e-05 M, concentration(2-Oxoglutarate) 0.001 M, Km(NADPH) 7e-06 M
  2-Oxoglutarate + H+ + L-Glutamine + NADPH => NADP+ + L-Glutamate; rate law Michaelis-Menten; pH 7.8, 30 °C; concentration(L-Glutamine) 3.3e-05 to 0.0001 M, concentration(NADPH) 0.0002 M, Km(2-Oxoglutarate) 7e-06 M, concentration(2-Oxoglutarate) 5e-06 to 4e-05 M
  2-Oxoglutarate + H+ + NADPH + L-Glutamine => NADP+ + L-Glutamate; rate law Michaelis-Menten; pH 7.8, 30 °C; Km(L-Glutamine) 0.000102 M, concentration(L-Glutamine) 4e-05 to 0.0004 M, concentration(NADPH) 0.0002 M
  H+ + NADPH + 2-Oxoglutarate + L-Glutamine => NADP+ + L-Glutamate; rate law Michaelis-Menten; pH 7.8, 30 °C; concentration(NADPH) 5e-06 to 2e-05 M, concentration(2-Oxoglutarate) 0.001 M, concentration(L-Glutamine) 4e-05 to 0.0004 M, Km(L-Glutamine) 0.000115 M
  2-Oxoglutarate + H+ + L-Glutamine + NADPH => L-Glutamate + NADP+; rate law Competitive product inhibition; pH 7.8, 30 °C; Ki(NADP+) 3.8e-05 M, concentration(L-Glutamine) 0.005 M, concentration(2-Oxoglutarate) 0.005 M
  2-Oxoglutarate + L-Glutamine + H+ + NADPH => NADP+ + L-Glutamate; rate law Noncompetitive product inhibition; pH 7.8, 30 °C; concentration(NADPH) 0.0001 M, Ki(NADP+) 4.3e-05 M, concentration(2-Oxoglutarate) 1e-05 M, Ki(NADP+) 4.2e-05 M
  NADPH + 2-Oxoglutarate + L-Glutamine + H+ => L-Glutamate + NADP+; inhibited by NAD+; rate law Competitive inhibition; pH 7.8, 30 °C; Ki(NAD+) 0.00265 M, concentration(2-Oxoglutarate) 0.005 M, concentration(L-Glutamine) 0.005 M
  L-Glutamine + H+ + 2-Oxoglutarate + NADPH => NADP+ + L-Glutamate; rate law Noncompetitive product inhibition; pH 7.8, 30 °C; Ki(L-Glutamate) 0.0899 M, Ki(L-Glutamate) 0.0537 M, concentration(NADPH) 0.0001 M, concentration(2-Oxoglutarate) 0.005 M
Escherichia coli: glutamate synthase (NADPH) (EC 1.4.1.13).
  L-Glutamine + NADPH + 2-Oxoglutarate + H+ => NADP+ + L-Glutamate; rate law Michaelis-Menten; pH 8, 25 °C; concentration(2-Oxoglutarate) 0 to 0.01 M, concentration(L-Glutamine) 0.02 M, Km(2-Oxoglutarate) 3.6e-05 M, concentration(NADPH) 7e-05 M
  H+ + L-Glutamine + NADPH + 2-Oxoglutarate => NADP+ + L-Glutamate; rate law Michaelis-Menten; pH 8, 25 °C; concentration(2-Oxoglutarate) 0.01 M, Km(L-Glutamine) 0.0003 M, concentration(L-Glutamine) 0 to 0.02 M, concentration(NADPH) 7e-05 M
  L-Glutamine + 2-Oxoglutarate + H+ + NADPH => L-Glutamate + NADP+; rate law Competitive inhibition; pH 8, 25 °C; Ki(L-Homoserine) 0.013 M, concentration(NADPH) 7e-05 M, concentration(L-Glutamine) 0.02 M, concentration(2-Oxoglutarate) 0.01 M
Escherichia coli: glutamate synthase (NADPH) (EC 1.4.1.13), gltB (P09831), gltD (P09832). Source: Glutamate dehydrogenase from Escherichia coli: purification and properties (PMID 241744).
  H+ + 2-Oxoglutarate + NADPH + L-Glutamine => L-Glutamate + NADP+; rate law Michaelis-Menten; pH 8, 25 °C; concentration(L-Glutamine) 0.02 M, Km(NADPH) 8.5e-06 M, concentration(NADPH) 0 to 7e-05 M, concentration(2-Oxoglutarate) 0.01 M